Organism: Homo sapiens
Source: CollecTRI
Content: signed transcription factor to target gene interactions collected from curated and text-mined resources

Activated targets (2):
- TK1 (thymidine kinase 1): TRRUST; PMID 15831936
- TNFRSF17 (TNF receptor superfamily member 17): TRRUST; PMID 17621271

Targets with no sign in the literature, counted as activated by default (3):
- SPIB (Spi-B transcription factor): TRRUST; PMID 24801987
- ID2 (inhibitor of DNA binding 2): TRRUST; PMID 24801987
- BCL2 (BCL2 apoptosis regulator): NTNU curated; PMID 16186795

Transcription factor: POU2AF1 (POU class 2 homeobox associating factor 1)
